Equation: hydrogen sulfide + NAD(+) = sulfur + NADH
Left side:
- hydrogen sulfide [hydrosulfide]: CHEBI:29919; formula HS, charge -1; SMILES [SH-]
- NAD(+) [NAD(1−)]: CHEBI:57540; formula C21H26N7O14P2, charge -1; SMILES NC(=O)c1ccc[n+]([C@@H]2O[C@H](COP(=O)([O-])OP(=O)([O-])OC[C@H]3O[C@@H](n4cnc5c(N)ncnc54)[C@H](O)[C@@H]3O)[C@@H](O)[C@H]2O)c1
Right side:
- sulfur [sulfur atom]: CHEBI:26833; formula S, charge 0; SMILES [S]
- NADH [NADH(2−)]: CHEBI:57945; formula C21H27N7O14P2, charge -2; SMILES NC(=O)C1=CN([C@@H]2O[C@H](COP(=O)([O-])OP(=O)([O-])OC[C@H]3O[C@@H](n4cnc5c(N)ncnc54)[C@H](O)[C@@H]3O)[C@@H](O)[C@H]2O)C=CC1
Reaction SMILES (left to right): [H][S-].NC(=O)C1=CC=C[N+]([C@@H]2O[C@H](COP(=O)([O-])OP(=O)([O-])OC[C@H]3O[C@@H](N4C=NC5=C4N=CN=C5N)[C@H](O)[C@@H]3O)[C@@H](O)[C@H]2O)=C1>>S.NC(=O)C1=CN([C@@H]2O[C@H](COP(=O)([O-])OP(=O)([O-])OC[C@H]3O[C@@H](N4C=NC5=C4N=CN=C5N)[C@H](O)[C@@H]3O)[C@@H](O)[C@H]2O)C=CC1
Status: approved, chemically balanced.

Enzymes curated in Swiss-Prot (3 proteins, 3 organisms):
- Pyrococcus furiosus (strain ATCC 43587 / DSM 3638 / JCM 8422 / Vc1): nsr (Q8U1M0; physiological direction right-to-left; experimental; PMID:17449625, PMID:24723088)
- Thermococcus kodakarensis (strain ATCC BAA-918 / JCM 12380 / KOD1) (Pyrococcus kodakaraensis (strain KOD1)): TK1299 (Q5JGP4; physiological direction right-to-left; experimental; PMID:24723088)
- Pyrococcus abyssi (strain GE5 / Orsay): PYRAB14120 (Q9UYU5; by similarity)

Literature: PMID:21965560, PMID:17449625

Enzyme classification: EC 1.8.1.18, NAD(P)H sulfur oxidoreductase (CoA-dependent)
Gene Ontology function: GO:0043914 NAD(P)H sulfur oxidoreductase (CoA-dependent) activity
Cross-references: MetaCyc RXN-14537
Rhea entry RHEA:36599.
